Organism: Mus musculus

Receptors in cell-cell communication lists:
Fgfr1 (Fibroblast growth factor receptor 1): listed by ConnectomeDB2025; inferred from the human pair; PMID 33975953
Fgfr2 (Fibroblast growth factor receptor 2): listed by ConnectomeDB2025; inferred from the human pair; PMID 33975953
Fgfr3 (Fibroblast growth factor receptor 3): listed by ConnectomeDB2025; inferred from the human pair; PMID 33975953
Fgfr4 (Fibroblast growth factor receptor 4): listed by ConnectomeDB2025; inferred from the human pair; PMID 33975953
Lrp5 (Low-density lipoprotein receptor-related protein 5): listed by LIANA mouse consensus

Ligand: Fam3b
Protein name: Protein FAM3B